LYRM7: innate immunity interactions
Curated in InnateDB. Organism: Homo sapiens.

- APP physically associates with LYRM7 (physical association). protein array, PMID 21832049